Pathway figure: Plastid–endomembrane connections in apicomplexan parasites
Paper: Plastid–endomembrane connections in apicomplexan parasites. Michael J. Boucher, et al. PLoS Pathog. 2019 Jun;15(6):e1007661. PMC6564033, Fig 1

Caption: (A) Model for apicoplast evolutionary history. Red algae arose following primary endosymbiosis, during which a eukaryotic cell engulfed a photosynthetic cyanobacterium that underwent evolutionary reduction to become a chloroplast. The ancestors of the Apicomplexa emerged following secondary endosymbiosis, during which another eukaryotic cell engulfed a red alga, which then underwent evolutionary reduction to become a four-membraned, photosynthetic secondary plastid. During evolution of the Apicomplexa, the secondary plastid lost its photosynthetic machinery but retained components of key metabolic pathways to become what we now know as the apicoplast. Note that this model is simplified and that the precise evolutionary events that gave rise to the apicoplast (e.g., vertical plastid inheritance from a common chromalveolate ancestor versus acquisition by tertiary endosymbiosis) are not yet resolved. (B) Model for import of lumenal apicoplast proteins via the secretory system and retooled ERAD machinery. Most apicoplast proteins contain a bipartite N-terminal targeting signal consisting of a eukaryotic SP followed by a plant-like TP. The SP mediates cotranslational import into the ER via the SEC61 complex and is cleaved by the signal peptidase complex to reveal the TP. The TP then mediates sorting and trafficking to the apicoplast and import across its membranes. The machinery involved in recognizing apicoplast proteins in the endomembrane system is unknown. Apicoplast proteins are presumed to traffic from the ER to the outermost apicoplast membrane via a vesicular trafficking pathway. After crossing the outermost apicoplast membrane, apicoplast proteins cross the periplastid membrane using retooled ERAD machinery. Finally, lumenal apicoplast cargo crosses the innermost apicoplast membranes via complexes related to the TOC and TIC machinery of primary plastids. The apicoplast outer membrane contains PI(3)P and ATG8, which are associated with the endomembrane system in model systems. ATG8, autophagy-related 8; CDC48, cell division cycle 48; DER1, degradation in the ER 1; DUB, deubiquitinase; ER, endoplasmic reticulum; ERAD, ER-associated degradation; P, phosphate; PE, phosphatidylethanolamine; PI(3)P, phosphatidylinositol 3-phosphate; PUBL, plastid ubiquitin-like protein; SNARE, soluble N-ethylmaleimide–sensitive factor attachment protein receptor; SP, signal peptide; SPP, stromal processing peptidase; TIC, translocon of the inner chloroplast membrane; TOC, translocon of the outer chloroplast membrane; TP, transit peptide; UFD1, ubiquitin fusion protein degradation 1.
